Automatic matches of the figure's words to Homo sapiens gene names (unchecked): SEPSECS, RASA1, RGS6, EYA1, CDCA8, FGA, FGB, FGG

Caption: Pathophysiology of hepatic sinusoidal obstruction. Variable toxic agents cause sinusoidal endothelial cell (SEC) injuries, which accelerate sinusoidal narrowing and promote entry of inflammatory cells and microbial products into the space of Disse. Endothelial damage also activates the thrombotic pathway, which aggravates clot formation and fibrin deposition.
Paper: Hepatic sinusoidal obstruction syndrome/veno-occlusive disease after hematopoietic cell transplantation: historical and current considerations in Korea. Jae-Ho Yoon, et al. Korean J Intern Med. 2021 Nov;36(6):1261-1280. PMC8588980, F1
Pathway figure: Hepatic sinusoidal obstruction syndrome/veno-occlusive disease after hematopoietic cell transplantation: historical and current considerations in Korea
